15-methyl-hexadecanoate (cpd33005) in ModelSEED biochemistry

formula C17H33O2, charge -1, mass 269.446; SMILES CC(C)CCCCCCCCCCCCCC(=O)[O-]; InChIKey IIUXHTGBZYEGHI-UHFFFAOYSA-M

Synonyms: 15-methyl-hexadecanoic acid; 15-methyl-palmitate; 15-methyl-palmitic acid; 15-methylhexadecanoate; 15-methylhexadecanoic acid; 15-methylpalmitate; 15-methylpalmitic acid; C17ISO

MetaCyc CPD-18175; ChEBI 70838

Formed in:
- H2O + a 15-methylhexadecanoyl-[acp] <=> H+ + ACP + 15-methyl-hexadecanoate (rxn57621)
Consumed in:
- O2 + 2 H+ + 2 Reduced-ferredoxins + 15-methyl-hexadecanoate <=> H2O + 2 Oxidized-ferredoxins + 16-hydroxy-15-methyl-hexadecanoate (rxn47777)
- NADPH + O2 + H+ + 15-methyl-hexadecanoate => H2O + NADP + 16-hydroxy-15-methyl-hexadecanoate (rxn51828)